Pathway figure: A proposed signaling pathway for BPA-induced Beta-cell dysfunction and apoptosis
Paper: Exposure to bisphenol A induces dysfunction of insulin secretion and apoptosis through the damage of mitochondria in rat insulinoma (INS-1) cells. Y Lin, et al. Cell Death Dis. 2013 Jan;4(1):e460. PMC3563994, F7

Caption: A proposed signaling pathway for BPA-induced β-cell dysfunction and apoptosis. Mitochondrial damage is triggered by BPA that either directly damages the mitochondria or alters the levels of pro- and anti-apoptotic Bcl-2 family proteins. On the one hand, BPA damages the mitochondrial electron respiratory chain complexes, resulting in the depletion of ATP and the impairment of GSIS in β cells. On the other hand, damaged mitochondria release cytochrome c to the cytosol. Cytochrome c consequently triggers the formation of apoptosomes, the activation of caspases, and finally, the execution of apoptosis in β cells. Arrows in the figure represent stimulative effects, and T lines represent inhibitory effects
